N-(2-methyl-4,5-bis(methylsulfonyl)benzoyl)guanidine
organism not stated, Comparative Toxicogenomics Database, MeSH C481648

N-(2-methyl-4,5-bis(methylsulfonyl)benzoyl)guanidine results in decreased activity of protein:
- SLC9A1 (PMID 19687166)
